Nodal pathway mutants affect the development of the ventral diencephalic and pretectal catecholaminergic neurons
Genetic Analysis of the Roles of Hh, FGF8, and Nodal Signaling during Catecholaminergic System Development in the Zebrafish Brain. Jochen Holzschuh, et al. J Neurosci. 2003 Jul 2;23(13):5507-5519. PMC6741235, Figure 7

Nodal pathway mutants affect the development of the ventral diencephalic and pretectal catecholaminergic neurons. A–E, th expression revealing the effects of mutations within the Nodal pathway on catecholaminergic neuron development (lateral views, anterior is to the left). A, D, th expression in wild-type embryos at 72 and 48 hpf, respectively. B, In cyc mutant embryos, both the ventral diencephalic DA neurons and the catecholaminergic neurons of the pretectum fail to develop, whereas the CA neurons in the hindbrain are unaffected. C, By 72 hpf, oep mutants lack diencephalic catecholaminergic neurons, whereas those of the hindbrain clusters are formed. E, By 48 hpf, MZsur mutant embryos develop few-to-no catecholaminergic neurons in the diencephalon, whereas the LC appears normal. White arrows indicate absence of PrC; white arrowheads indicate absence of vDD. AD, Amacrine dopaminergic neurons; vDD, ventral diencephalic dopaminergic neurons; MC, medulla oblongata catecholaminergic neurons; PrC, pretectal catecholaminergic neurons. Scale bars, 100 μm.
